A drug

## Properties
  Formula: C8H9FN2O3. C4H4N2O2
  Exact mass: 312.0870
  Mol weight: 312.25
  Component: Uracil, Tegafur

## Efficacy
  Antineoplastic, Antimetabolite

## Interactions
  Drug interaction

Name of this drug: Tegafur and uracil
KEGG drug D02131
Also called: Uftoral (TN)

## Classification
  Anatomical Therapeutic Chemical (ATC) classification > L ANTINEOPLASTIC AND IMMUNOMODULATING AGENTS > L01 ANTINEOPLASTIC AGENTS > L01B ANTIMETABOLITES > L01BC Pyrimidine analogues > L01BC53 Tegafur, combinations
  Therapeutic category of drugs in Japan > 4  Agents affecting cellular function > 42  Antineoplastics > 422  Antimetabolites > 4229  Others

## Comment
  Therapeutic category: 4229
  ATC code: L01BC53
  Product: D02131<JP>

## Cross-references
  CAS: 74578-38-4
  PubChem: 7849192
  LigandBox: D02131
  NIKKAJI: J356.722B
